A compound

Properties
Formula: C7H8O
Exact mass: 108.0575
Mol weight: 108.14

Reactions
this compound + NAD+ <=> Benzaldehyde + NADH + H+ (R01763, EC 1.1.1.90)
this compound + 2 Oxidized ferredoxin + H2O <=> Toluene + Oxygen + 2 Reduced ferredoxin + 2 H+ (R02550, EC 1.14.15.26, 1.14.13.-)
N-Benzyloxycarbonylglycine + H2O <=> this compound + CO2 + Glycine (R02551, EC 3.5.1.58)
N(alpha)-Benzyloxycarbonyl-L-leucine + H2O <=> this compound + CO2 + L-Leucine (R02552, EC 3.5.1.64)
Cetraxate benzyl ester + H2O <=> Cetraxate + this compound (R03612, EC 3.1.1.70)
Benzoyl-CoA + this compound <=> Benzyl benzoate + CoA (R09528, EC 2.3.1.196)
Acetyl-CoA + this compound <=> CoA + Benzyl acetate (R10473, EC 2.3.1.224)

Pathways
Toluene degradation (map00623)
Metabolic pathways (map01100)
Microbial metabolism in diverse environments (map01120)
Degradation of aromatic compounds (map01220)

Modules
Toluene degradation, toluene => benzoate (M00538)

This compound is Benzyl alcohol.
KEGG compound C00556
Also called: alpha-Hydroxytoluene; Benzenemethanol; Phenylmethanol; Phenylcarbinol; Hydroxymethylbenzene

Comment
Same as: D00077

Cross-references
CAS: 100-51-6
PubChem: 3836
ChEBI: 17987
KNApSAcK: C00029811
PDB-CCD: 010[PDBj]
J-GLOBAL: J4.009F
